ModelSEED biochemistry: compounds

m7G5-pppm6Am-mRNAs (cpd36912): formula C23H30N10O20P4R, charge -3; SMILES *OP(=O)([O-])O[C@H]1[C@@H](OC)[C@H](n2cnc3c(NC)ncnc32)O[C@@H]1COP(=O)([O-])OP(=O)([O-])OP(=O)([O-])OC[C@H]1O[C@@H](n2c[n+](C)c3c(=O)[nH]c(N)nc32)[C@H](O)[C@@H]1O; synonyms a 5'-(N7-methyl 5'-triphosphoguanosine)-(N6,2'-O-dimethyladenosine)-[mRNA]; MetaCyc m7G5-pppm6Am-mRNAs; reaction: S-Adenosyl-L-methionine + m7G5-pppAm-mRNAs <=> S-Adenosyl-homocysteine + H+ + m7G5-pppm6Am-mRNAs (rxn43738)
m7G5-pppRm-R-mRNAs (cpd36914): formula C22H31N5O26P5R3, charge -4; SMILES *OP(=O)([O-])O[C@H]1[C@@H](O)[C@H](*)O[C@@H]1COP(=O)([O-])O[C@H]1[C@@H](OC)[C@H](*)O[C@@H]1COP(=O)([O-])OP(=O)([O-])OP(=O)([O-])OC[C@H]1O[C@@H](n2c[n+](C)c3c(=O)[nH]c(N)nc32)[C@H](O)[C@@H]1O; synonyms a 5'-(N7-methyl 5'-triphosphoguanosine)-(2'-O-methyl-ribonucleotide)-[mRNA]; capped mRNA with cap I structure; MetaCyc m7G5-pppRm-R-mRNAs; reaction: S-Adenosyl-L-methionine + m7G5-pppRm-R-mRNAs <=> S-Adenosyl-homocysteine + H+ + m7G5-pppRm-Rm-mRNAs (rxn41709)
Peptidyl-Dipeptidase-Dcp-Substrates (cpd36916): formula C6H7N3O4R4, charge 0; SMILES *[NH2+][C@@H](*)C(=O)N[C@@H](*)C(=O)N[C@@H](*)C(=O)[O-]; synonyms a peptidyl-dipeptidase Dcp substrate; MetaCyc Peptidyl-Dipeptidase-Dcp-Substrates; reaction: H2O + Peptidyl-Dipeptidase-Dcp-Substrates <=> DIPEPTIDES + Peptides-holder (rxn45974)
Phenolphthiodiolenone (cpd36920): formula C30H49O4R2, charge 0; SMILES *CC(=O)/C(C)=C/CCC[C@@H](O)C[C@H](O)CCCCCCCCCCCCC*c1ccc(O)cc1; synonyms a phenolphthiodiolenone; MetaCyc Phenolphthiodiolenone; reaction: NADP + Phenolphthiodiolone <=> NADPH + H+ + Phenolphthiodiolenone (rxn41765)
Neu-23-neolactoheptaosylceramides (cpd36921): formula C84H141N5O51R, charge -1; SMILES *C(=O)N[C@@H](CO[C@@H]1O[C@H](CO)[C@@H](O[C@@H]2O[C@H](CO)[C@H](O)[C@H](O[C@@H]3O[C@H](CO)[C@@H](O[C@@H]4O[C@H](CO)[C@H](O)[C@H](O[C@@H]5O[C@H](CO)[C@@H](O[C@@H]6O[C@H](CO)[C@H](O)[C@H](O[C@@H]7O[C@H](CO)[C@@H](O[C@@H]8O[C@H](CO)[C@H](O)[C@H](O[C@]9(C(=O)[O-])C[C@H](O)[C@@H](NC(C)=O)[C@H]([C@H](O)[C@H](O)CO)O9)[C@H]8O)[C@H](O)[C@H]7NC(C)=O)[C@H]6O)[C@H](O)[C@H]5NC(C)=O)[C@H]4O)[C@H](O)[C@H]3NC(C)=O)[C@H]2O)[C@H](O)[C@H]1O)[C@H](O)/C=C/CCCCCCCCCCCCC; synonyms a sialyl-(2,3)-neolactoheptaosylceramide; an N-acetylneuraminosyl-(2,3)-lacto-N-noroctaosyl ceramide; MetaCyc Neu-23-neolactoheptaosylceramides; reaction: CMP-N-acetylneuraminate + Neolactooctaosylceramides <=> CMP + H+ + Neu-23-neolactoheptaosylceramides (rxn47692)
Peptide-with-C-terminal-Lysine-Arginine (cpd36923): formula C14H29N7O4R2, charge 2; SMILES *[NH2+][C@@H](*)C(=O)N[C@@H](CCCC[NH3+])C(=O)N[C@@H](CCC[NH+]=C(N)N)C(=O)[O-]; synonyms a peptide with lysine-arginine at the C-terminal; MetaCyc Peptide-with-C-terminal-Lysine-Arginine; reaction: H2O + Peptides-with-Lys-Arg-bond <=> N-Terminal amino acid + Peptide-with-C-terminal-Lysine-Arginine (rxn44503)
L-methionyl-glycyl-Protein (cpd36924): formula C7H14N2O2RS, charge 1; SMILES *C(=O)CNC(=O)[C@@H]([NH3+])CCSC; synonyms an N-terminal-L-methionyl-glycyl-[protein]; MetaCyc L-methionyl-glycyl-Protein; reaction: H2O + L-methionyl-glycyl-Protein <=> L-Methionine + N-terminal-glycine (rxn48096)
Dipeptidyl-Peptidase-I-Substrates (cpd36926): formula C6H8N3O4R4, charge 1; SMILES *OC(=O)[C@H](*)NC(=O)[C@H](*)NC(=O)[C@H](*)[NH3+]; synonyms a dipeptidyl-peptidase I substrate; MetaCyc Dipeptidyl-Peptidase-I-Substrates; reaction: H2O + Dipeptidyl-Peptidase-I-Substrates <=> H+ + DIPEPTIDES + Peptides-holder (rxn41704)
CPD-18716 (cpd36929): formula C105H186O18R13S, charge -1; SMILES *CCCCCCCCCCCCCCC(=O)O[C@H]1[C@@H](O[C@H]2O[C@H](COC(=O)[C@@H](C)C[C@@H](C)C[C@@H](C)C[C@@H](C)C[C@@H](C)C[C@@H](C)C[C@@H](C)[C@H](*)[C@@H](*)[C@H](*)CC*)[C@@H](O)[C@H](O)[C@H]2OS(=O)(=O)[O-])O[C@H](COC(=O)[C@@H](C)C[C@@H](C)C[C@@H](C)C[C@@H](C)C[C@@H](C)C[C@@H](C)C[C@@H](C)[C@H](*)[C@@H](*)[C@H](*)CC*)[C@@H](O)[C@@H]1OC(=O)[C@@H](C)C[C@@H](C)C[C@@H](C)C[C@@H](C)C[C@@H](C)C[C@@H](C)C[C@@H](C)[C@H](*)[C@@H](*)[C@H](*)CC*; synonyms 3,6,6'-tris-(hydroxy)phthioceranyl-2-palmitoyl(stearoyl)-2'-sulfo-alpha-alpha-trehalose; a mycobacterial sulfolipid; MetaCyc CPD-18716; reaction: 3 CPD-18714 <=> CPD-18716 + 2 CPD-18715 (rxn42583)
2-OH-3-Methyl-Saturated-Fatty-Acyl-CoA (cpd36932): formula C26H39N7O18P3RS, charge -4; SMILES *CC(C)C(O)C(=O)SCCNC(=O)CCNC(=O)[C@H](O)C(C)(C)COP(=O)([O-])OP(=O)([O-])OC[C@H]1O[C@@H](n2cnc3c(N)ncnc32)[C@H](O)[C@@H]1OP(=O)([O-])[O-]; synonyms a 2-hydroxy-3-methyl-branched 2,3,4-saturated fatty acyl-CoA; MetaCyc 2-OH-3-Methyl-Saturated-Fatty-Acyl-CoA; reaction: 2-OH-3-Methyl-Saturated-Fatty-Acyl-CoA <=> Formyl-CoA + 2-Me-Branched-234-Sat-FALD (rxn48025)
Protein-with-Pro-Pro-bond (cpd36938): formula C14H19N4O4R4, charge 1; SMILES *[NH2+][C@H](*)C(=O)N1CCC[C@H]1C(=O)N1CCC[C@H]1C(=O)N[C@H](*)C(*)=O; synonyms a peptide with an internal L-proline-L-proline bond; MetaCyc Protein-with-Pro-Pro-bond; reaction: H2O + Protein-with-Pro-Pro-bond <=> Protein-With-C-Terminal-Pro + Protein-With-N-Terminal-Pro (rxn41835)
Cypemycin-C-Terminal-Cys (cpd36943): formula C17H31N4O5RS2, charge 0; SMILES *[NH2+][C@@H](CS)C(=O)N[C@@H](CC(C)C)C(=O)N[C@H](C(=O)N[C@@H](CS)C(=O)[O-])C(C)C; synonyms C-terminal L-Cys-L-Leu-L-Val-L-Cys residue; a [cypemycin] C-terminal L-Cys-L-Leu-L-Val-L-Cys; MetaCyc Cypemycin-C-Terminal-Cys; ChEBI 78612; reaction: H+ + Acceptor + Cypemycin-C-Terminal-Cys <=> CO2 + H2S + Donor-H2 + Cypemycin-N-Z-ethenethiol (rxn41491)
Charged-tRNAs (cpd36946): formula C30H37N12O22P3R2, charge -2; SMILES *OP(=O)([O-])OC[C@H]1O[C@@H](n2ccc(N)nc2=O)[C@H](O)[C@@H]1OP(=O)([O-])OC[C@H]1O[C@@H](n2ccc(N)nc2=O)[C@H](O)[C@@H]1OP(=O)([O-])OC[C@H]1O[C@@H](n2cnc3c(N)ncnc32)[C@H](OC(=O)[C@H](*)[NH3+])[C@@H]1O; synonyms a charged tRNA; an aminoacyl-tRNA; MetaCyc Charged-tRNAs; reaction: Peptidyl-tRNAs + Charged-tRNAs <=> Peptidyl-AminoAcyl-tRNAs + tRNAs (rxn46245)
Protein-N6-5-glutamyl-serotonin (cpd36948): formula C15H18N3O3R2, charge 1; SMILES *[NH2+][C@@H](CCC(=O)NCCc1c[nH]c2ccc(O)cc12)C(*)=O; synonyms 5-glutamyl serotonin residue; N-[2-(5-hydroxy-1H-indol-3-yl)ethyl]-L-glutamine residue; a [protein] N6-[(5-hydroxy-1H-indol-3-yl)ethyl]-L-glutamine; MetaCyc Protein-N6-5-glutamyl-serotonin; ChEBI 167174; reaction: Serotonin + Protein-L-glutamine <=> NH3 + Protein-N6-5-glutamyl-serotonin (rxn46566)
C40-hydroxyphthioceranyl-PKS2 (cpd36949): formula C54H104N3O10PR2S, charge 0; SMILES *[NH2+][C@@H](COP(=O)([O-])OCC(C)(C)[C@@H](O)C(=O)NCCC(=O)NCCSC(=O)[C@@H](C)C[C@@H](C)C[C@@H](C)C[C@@H](C)C[C@@H](C)C[C@@H](C)C[C@@H](C)C[C@@H](C)[C@H](O)CCCCCCCCCCCCCCC)C(*)=O; synonyms a C40-hydroxyphthioceranyl-[(hydroxy)phthioceranic acid synthase]; MetaCyc C40-hydroxyphthioceranyl-PKS2; reaction: 15 NADPH + 23 H+ + 8 D-methylmalonyl-CoA + Palmitoyl-ACP <=> 7 H2O + 15 NADP + 8 CoA + 8 CO2 + C40-hydroxyphthioceranyl-PKS2 (rxn43705)
Protein-N6-5-glutamyl-lysine-crosslinks (cpd36950): formula C11H19N3O3R4, charge 2; SMILES *[NH2+][C@@H](CCCCNC(=O)CC[C@H]([NH2+]*)C(*)=O)C(*)=O; synonyms N(6)-(5-glutamyl)-lysine residues; a protein with an N6-(gamma-glutamyl)-L-lysine crosslink; MetaCyc Protein-N6-5-glutamyl-lysine-crosslinks; ChEBI 138370; reaction: Protein-L-glutamine + Protein-L-lysine <=> NH3 + Protein-N6-5-glutamyl-lysine-crosslinks (rxn48345)
Ulvan (cpd36951): formula C34H48O38R3S3, charge -5; SMILES *O[C@@H]1O[C@@H](C)[C@H](O[C@@H]2OC[C@@H](O[C@@H]3O[C@@H](C)[C@H](O[C@@H]4O[C@@H](C(=O)[O-])[C@@H](O[C@@H]5O[C@@H](C)[C@H](O[C@@H]6O[C@H](C(=O)[O-])[C@@H](O*)[C@H](O)[C@H]6O)[C@@H](OS(=O)(=O)[O-])[C@H]5O)[C@H](O)[C@H]4O)[C@@H](OS(=O)(=O)[O-])[C@H]3O)[C@H](O)[C@H]2O)*(OS(=O)(=O)[O-])[C@H]1O; MetaCyc Ulvan; reaction: Ulvan <=> 4-deoxy-L-threo-hex-4-enopyranosiduronate-alpha-L-rhamnopyranose 3-sulfate (rxn42478)
CPD-20305 (cpd36953): formula C8H14NO2RS, charge 0; SMILES *C/C(C)=C/CSC[C@H]([NH3+])C(=O)[O-]; MetaCyc CPD-20305; reaction: H2O + O2 + CPD-20305 <=> H2O2 + L-Cysteine + CPD-20303 (rxn48079)
2-oxoglutarate-dehydrogenase-E2-lipoyl-c (cpd36954): formula C7H16N2OR2, charge 2; SMILES *CC(=O)[C@H](CCCC[NH3+])[NH2+]*; synonyms [2-oxoglutarate dehydrogenase E2 lipoyl-carrier protein]-L-lysine; MetaCyc 2-oxoglutarate-dehydrogenase-E2-lipoyl-c; reaction: Octanoyl-CoA + 2-oxoglutarate-dehydrogenase-E2-lipoyl-c <=> CoA + H+ + a-2-oxoglutarate-dehydrogenase-E2-protei (rxn40983)
SgcC2-3-chloro-5-hydroxy-beta-tyrosine (cpd36956): formula C23H35ClN4O11PR2S, charge 1; SMILES *[NH2+][C@@H](COP(=O)([O-])OCC(C)(C)[C@@H](O)C(=O)NCCC(=O)NCCSC(=O)C[C@H]([NH3+])c1cc(O)c(O)c(Cl)c1)C(*)=O; synonyms (3S)-3-amino-3-(3-chloro-4,5-dihydroxyphenyl)propanoyl-[peptidyl-carrier protein SgcC2]; (S)-3-chloro-5-hydroxy-beta-tyrosyl-[SgcC2]; MetaCyc SgcC2-3-chloro-5-hydroxy-beta-tyrosine; reaction: O2 + FADH2 + SgcC2-3-chloro-beta-tyrosine <=> H2O + FAD + SgcC2-3-chloro-5-hydroxy-beta-tyrosine (rxn45125)
tRNA-4-thiouridine (cpd36957): formula C9H10N2O11P2R2S, charge -2; SMILES *OP(=O)([O-])OC[C@H]1O[C@@H](n2ccc(=S)[nH]c2=O)[C@H](O)[C@@H]1OP(=O)([O-])O*; synonyms a 4-thiouracil in tRNA; a tRNA 4-thioracil; MetaCyc tRNA-4-thiouridine; reaction: ATP + H+ + C15812 + 16S-rRNA-uracil1498 + 2 Reduced-ferredoxins <=> PPi + AMP + 2 Oxidized-ferredoxins + Sulfur-Carrier-Proteins-ThiI + tRNA-4-thiouridine (rxn40986)
MAPKK-L-serine-or-L-threonine (cpd36967): formula C3H5NO2R3, charge 1; SMILES *[NH2+][C@H](C(*)=O)C(*)O; synonyms a [MAP kinase kinase]-(L-serine/L-threonine); a [mitogen-activated protein kinase kinase]-L-serine/L-threonine; MetaCyc MAPKK-L-serine-or-L-threonine; reaction: ATP + MAPKK-L-serine-or-L-threonine <=> ADP + H+ + MAPKK-Ser-or-Thr-phosphate (rxn41858)
Gal-1-2-alpha-1-6-oligomannan (cpd36969): formula C36H60O31R2, charge 0; SMILES *OC[C@H]1O[C@H](OC[C@H]2OC(OC[C@H]3O[C@H](OC[C@H]4O[C@H](OC[C@H]5O[C@H](O*)[C@@H](O)[C@@H](O)[C@@H]5O)[C@@H](O)[C@@H](O)[C@@H]4O)[C@@H](O[C@H]4O[C@H](CO)[C@H](O)[C@H](O)[C@H]4O)[C@@H](O)[C@@H]3O)[C@@H](O)[C@@H](O)[C@@H]2O)[C@@H](O)[C@@H](O)[C@@H]1O; synonyms an alpha-Gal-(1->2)-[alpha-(1->6)-oligomannan]; MetaCyc Gal-1-2-alpha-1-6-oligomannan; reaction: UDP-D-galactopyranose + Gal-1-2-alpha-1-6-oligomannan <=> UDP + H+ + Pombe-galactomannans (rxn47846)
4Z-9Z-Hexadec-4-9-dienoyl-acp (cpd36971): formula C27H46N2O8PRS, charge -2; SMILES *[NH2+][C@@H](COP(=O)([O-])OCC(C)(C)[C@@H](O)C(=O)NCCC(=O)NCCSC(=O)CC/C=C\CCC/C=C\CCCCCC)C(*)=O; synonyms a (4Z,9Z)-hexadec-4,9-dienoyl-[acp]; a (4Z,9Z)-hexadec-4,9-dienoyl-[acyl-carrier-protein]; MetaCyc 4Z-9Z-Hexadec-4-9-dienoyl-acp; reaction: O2 + Palmitoleoyl-ACPs + 2 Reduced-ferredoxins <=> 2 H2O + 2 Oxidized-ferredoxins + 4Z-9Z-Hexadec-4-9-dienoyl-acp (rxn44175)
carboxybiotin-L-lysine-in-BCCP-dimers (cpd36978): formula C33H53N8O8R4S2, charge 1; SMILES *[NH2+][C@@H](CCCCNC(=O)CCCC[C@@H]1SC[C@@H]2NC(=O)N[C@@H]21)C(*)=O.*[NH2+][C@@H](CCCCNC(=O)CCCC[C@@H]1SC[C@H]2[C@@H]1NC(=O)N2C(=O)[O-])C(*)=O; synonyms a [BCCP dimer]-N6-carboxybiotinyl-L-lysine; a [BCCP]-N6-carboxybiotinyl-L-lysine; a [carboxyl-carrier protein dimer]-N6-carboxybiotinyl-L-lysine; MetaCyc carboxybiotin-L-lysine-in-BCCP-dimers; reaction: Acetyl-CoA + carboxybiotin-L-lysine-in-BCCP-dimers <=> Malonyl-CoA + biotin-L-lysine-in-BCCP-dimers (rxn46671)
L-Alanyl-PhsB (cpd36979): formula C17H32N4O9PR2S, charge 1; SMILES *[NH2+][C@@H](COP(=O)([O-])OCC(C)(C)[C@@H](O)C(=O)NCCC(=O)NCCSC(=O)[C@H](C)[NH3+])C(*)=O; synonyms L-alanyl-[PhsB non-ribosomal peptide synthase]; MetaCyc L-Alanyl-PhsB; reaction: AcDMPT-PhsA + L-Alanyl-PhsB <=> H+ + ACP (rxn41057)
20-Gly-Glc-Protopanaxadiol-ginsenosides (cpd36983): formula C36H60O8R2, charge 0; SMILES *OC[C@H]1O[C@@H](OC(C)(CCC=C(C)C)[C@H]2CC[C@]3(C)[C@@H]2[C@H](O)C[C@@H]2[C@@]4(C)CC[C@H](O*)C(C)(C)[C@@H]4CC[C@]23C)[C@H](O)[C@@H](O)[C@@H]1O; synonyms a protopanaxadiol-type ginsenoside with two glycosyl residues at position 20; MetaCyc 20-Gly-Glc-Protopanaxadiol-ginsenosides; reaction: H2O + 20-Gly-Glc-Protopanaxadiol-ginsenosides <=> Monosaccharides + 20-Glc-Protopanaxadiol-ginsenosides (rxn41920)